EC 2.4.2.14: amidophosphoribosyltransferase

Reaction catalysed:
- 5-phospho-beta-D-ribosylamine + L-glutamate + diphosphate = 5-phospho-alpha-D-ribose 1-diphosphate + L-glutamine + H2O
Other names: glutamine phosphoribosylpyrophosphate amidotransferase; phosphoribosyldiphosphate 5-amidotransferase
Class: Transferases (EC 2.-.-.-) > Glycosyltransferases (EC 2.4.-.-) > Pentosyltransferases (EC 2.4.2.-)
Rhea reactions: 5-phospho-beta-D-ribosylamine + L-glutamate + diphosphate = 5-phospho-alpha-D-ribose 1-diphosphate + L-glutamine + H2O (RHEA:14905)
Cofactors recorded on its proteins: Mg(2+) (40), [4Fe-4S] cluster (24)
Pathways recorded on its proteins:
- Purine metabolism; IMP biosynthesis via de novo pathway; N(1)-(5-phospho-D-ribosyl)glycinamide from 5-phospho-alpha-D-ribose 1-diphosphate (42)

Swiss-Prot proteins (42 in 40 organisms):
- Arabidopsis thaliana (Mouse-ear cress): ASE1 (Q9SI61), ASE2 (Q9STG9), ASE3 (Q9T0J5)
- Archaeoglobus fulgidus (strain ATCC 49558 / DSM 4304 / JCM 9628 / NBRC 100126 / VC-16): purF (O29388)
- Bacillus subtilis (strain 168): purF (P00497)
- Cladobotryum sp: FrzK (A0A7T8J1U7)
- Dictyostelium discoideum (Social amoeba): purF (Q86A85)
- Drosophila melanogaster (Fruit fly): Prat (Q27601)
- Escherichia coli (strain K12): purF (P0AG16)
- Gallus gallus (Chicken): PPAT (P28173)
- Glycine max (Soybean) (Glycine hispida): PUR1 (P52418)
- Haemophilus influenzae (strain ATCC 51907 / DSM 11121 / KW20 / Rd): purF (P43854)
- Homo sapiens (Human): PPAT (Q06203)
- Lachancea kluyveri (Yeast) (Saccharomyces kluyveri): ADE4 (Q12698)
- Lacticaseibacillus casei (Lactobacillus casei): purF (P35853)
- Methanocaldococcus jannaschii (strain ATCC 43067 / DSM 2661 / JAL-1 / JCM 10045 / NBRC 100440) (Methanococcus jannaschii): purF (Q57657)
- Methanothermobacter thermautotrophicus (strain ATCC 29096 / DSM 1053 / JCM 10044 / NBRC 100330 / Delta H) (Methanobacterium thermoautotrophicum): purF (O26742)
- Mus musculus (Mouse): Ppat (Q8CIH9)
- Mycobacterium bovis (strain ATCC BAA-935 / AF2122/97): purF (P65830)
- Mycobacterium leprae (strain TN): purF (Q50028)
- Mycobacterium tuberculosis (strain ATCC 25618 / H37Rv): purF (P9WHQ7)
- Mycobacterium tuberculosis (strain CDC 1551 / Oshkosh): purF (P9WHQ6)
- Pasteurella multocida (strain Pm70): purF (Q9L6B8)
- Pseudomonas aeruginosa (strain ATCC 15692 / DSM 22644 / CIP 104116 / JCM 14847 / LMG 12228 / 1C / PRS 101 / PAO1): purF (Q51342)
- Pyrococcus abyssi (strain GE5 / Orsay): purF (Q9V253)
- Pyrococcus horikoshii (strain ATCC 700860 / DSM 12428 / JCM 9974 / NBRC 100139 / OT-3): purF (O57979)
- Rattus norvegicus (Rat): Ppat (P35433)
- Rhizobium etli (strain ATCC 51251 / DSM 11541 / JCM 21823 / NBRC 15573 / CFN 42): purF (P77935)
- Saccharomyces cerevisiae (strain ATCC 204508 / S288c) (Baker's yeast): ADE4 (P04046)
- Schizosaccharomyces pombe (strain 972 / ATCC 24843) (Fission yeast): ade4 (P41390)
- Shigella flexneri: purF (P0AG17)
- Staphylococcus aureus (strain COL): purF (Q5HH14)
- Staphylococcus aureus (strain MRSA252): purF (Q6GI14)
- Staphylococcus aureus (strain MSSA476): purF (Q6GAE3)
- Staphylococcus aureus (strain MW2): purF (Q8NX91)
- Staphylococcus aureus (strain Mu50 / ATCC 700699): purF (P65831)
- Staphylococcus aureus (strain N315): purF (P99164)
- Staphylococcus epidermidis (strain ATCC 12228 / FDA PCI 1200): purF (Q8CT30)
- Staphylococcus epidermidis (strain ATCC 35984 / DSM 28319 / BCRC 17069 / CCUG 31568 / BM 3577 / RP62A): purF (Q5HQA0)
- Synechococcus elongatus (strain ATCC 33912 / PCC 7942 / FACHB-805) (Anacystis nidulans R2): purF (Q55038)
- Synechocystis sp. (strain ATCC 27184 / PCC 6803 / Kazusa): purF (Q55621)
- Vigna aconitifolia (Moth bean) (Phaseolus aconitifolius): PUR1 (P52419)
